# D-tagatose 6-phosphate 4-epimerase
EC 5.1.3.40
Class: Isomerases > Racemases and epimerases > Acting on carbohydrates and derivatives
Systematic name: D-tagatose 6-phosphate 4-epimerase

Reaction
D-tagatose 6-phosphate = D-fructose 6-phosphate

Reactions in KEGG
D-Tagatose 6-phosphate <=> D-Fructose 6-phosphate (R11623)

Substrates
D-tagatose 6-phosphate

Products
D-fructose 6-phosphate

Pathways
Galactose metabolism (map00052)
Metabolic pathways (map01100)

Comment
The enzyme from Agrobacterium fabrum C58 is part of D-altritol and galactitol degradation pathways.

Orthologs
D-tagatose 6-phosphate 4-epimerase (tag6PK, K21622)

History
EC 5.1.3.40 created 2017

References
Wichelecki DJ et al. ATP-binding Cassette (ABC) Transport System Solute-binding Protein-guided Identification of Novel d-Altritol and Galactitol Catabolic Pathways in Agrobacterium tumefaciens C58. J Biol Chem 290:28963-76 (2015) PMID:26472925
